MNXR129666: glutamine--pyruvate transaminase

Reaction: 2-oxoglutaramate (MNXM1091725) + L-cysteine (MNXM738068) = 2-oxo-3-sulfanylpropanoate (MNXM1214) + L-glutamine (MNXM37)
Mass and charge balanced.
EC numbers: 2.6.1.15 (glutamine--pyruvate transaminase)

The same reaction in each source database:
- SABIO-RK 10380: L-Glutamine + 3-Mercaptopyruvate = L-Cysteine + 2-Oxoglutaramate
